Possible Homo sapiens genes, matched automatically to the figure's text: TYK2, IL13RA1, STAT3

Caption: (A) Canonical and non-canonical IL-13 signaling in cells. IL-13 uses JAK/STAT6 pathway to transduce its canonical signaling in cells. In addition, IL-13 activates non-canonical STAT3, Erk1/2, etc., pathways in some settings. (B) Non-canonical signaling pathways of IL-13 play a critical role in liver fibrosis. IL-13 interacts with TGF-β signaling pathway to induce CTGF expression in HSCs via Erk1/2 pathway (Liu et al., ).
Paper: IL-13 Signaling in Liver Fibrogenesis. Yan Liu, et al. Front Immunol. 2012;3:116. PMC3349963, Figure 1
Pathway figure: Canonical and non-canonical IL-13 signaling in cells
